Relations between molecules in a Homo sapiens pathway from Biofactoid.
Pathway Commons derived these pairs by rule from the database's reactions. Any PMIDs belong to those reactions, and may not test the pair.

PAK1 controls phosphorylation of GDI2 [PMID 24275569, 33914026].

Genes (2): GDI2, PAK1

Pathway: Rac1-PAK1 regulation of Rab11 cycling promotes junction destabilization.